A human network variation map (an asterisk marks a variant)

Members
this map (N00748): PI+UDP-GlcNAc -- (PIGA+PIGC+PIGH+PIGP+PIGQ+PIGY+DPM2) >> PIGL >> PIGW >> (PIGM+PIGX) >> PIGV >> PIGN >> PIGB >> (PIGO+PIGF) >> (PIGG+PIGF) >> (GPAA1+PIGK+PIGS+PIGT+PIGU) -> G13150
GPI-anchor remodeling (N01860): G13150 -- PGAP1 >> PGAP5 >> PGAP3 >> PGAP2 -> G13046

The map described above: GPI-anchor biosynthesis
KEGG network variation map nt06018, Homo sapiens
Category: Pathway view; Glycan/glycoprotein metabolism

Diseases
Inherited glycosylphosphatidylinositol deficiencies (H01489)

Cross-references
PATH: hsa00563
MD: hsa_M00065 hsa_M00983
